Organism: Homo sapiens

Ligands in cell-cell communication lists:
TNFSF12 (Tumor necrosis factor ligand superfamily member 12): listed by Baccin 2019 (via LIANA), CellChatDB (via LIANA), CellChatDB v2, CellPhoneDB (via LIANA), CellPhoneDB v5, CellTalkDB, Cellinker (via LIANA), ConnectomeDB2025, EMBRACE (via LIANA), Guide to Pharmacology (via LIANA), HPMR (via LIANA), ICELLNET (via LIANA), ICELLNET v2, LIANA consensus, LRdb, NicheNet v1, NicheNet v2, OmniPath ligrecextra, Qiao 2014, Ramilowski 2015, Raredon 2019, connectomeDB2020, iTALK; TWEAK signalling; secreted signaling; KEGG: hsa04060; Signaling by Tumor necrosis factor; ligand-receptor; Cytokine: TNF; plasma membrane; secreted ligand; literature supported; stimulation; TNF; PMID 11239407, 11728344, 12787562, 12529173, 16189514, 23438059, 16526941, 23750247
PSG5 (Pregnancy-specific beta-1-glycoprotein 5): listed by Cellinker (via LIANA), LIANA consensus, NicheNet v2
NECTIN2 (Nectin-2): listed by NicheNet v1; predicted
PVR (Poliovirus receptor): listed by NicheNet v1; predicted
TREM2 (Triggering receptor expressed on myeloid cells 2): listed by Cellinker (via LIANA)

Receptor: TNFRSF12A
Protein name: Tumor necrosis factor receptor superfamily member 12A